A KEGG BRITE hierarchy

Heterotrimeric G-proteins:
Alpha Subunits
  Alpha type 1 (Gi/o) [OT]
    K04630 GNAI; guanine nucleotide-binding protein G(i) subunit alpha
    K04534 GNAO, G-ALPHA-O; guanine nucleotide-binding protein G(o) subunit alpha
    K04631 GNAT1_2; guanine nucleotide-binding protein G(t) subunit alpha 1/2
    K19729 GNAT3; guanine nucleotide-binding protein G(t) subunit alpha 3
    K04535 GNAZ; guanine nucleotide-binding protein G(z) subunit alpha
  Alpha type 2 (Gs)
    K04632 GNAS; guanine nucleotide-binding protein G(s) subunit alpha
    K04633 GNAL; guanine nucleotide-binding protein G(olf) subunit alpha
  Alpha type 3 (Gq/11) [OT]
    K04634 GNAQ; guanine nucleotide-binding protein G(q) subunit alpha
    K04635 GNA11; guanine nucleotide-binding protein subunit alpha-11
    K04636 GNA14; guanine nucleotide-binding protein subunit alpha-14
    K04637 GNA15; guanine nucleotide-binding protein subunit alpha-15
  Alpha type 4 (G12/13)
    K04346 GNA12; guanine nucleotide-binding protein subunit alpha-12
    K04639 GNA13; guanine nucleotide-binding protein subunit alpha-13
  Alpha others - lower eukaryotes
    K19860 GPA1; guanine nucleotide-binding protein alpha-1 subunit
    K04640 GNA; guanine nucleotide-binding protein subunit alpha, other
Beta Subunits
  Beta [OT]
    K04536 GNB1; guanine nucleotide-binding protein G(I)/G(S)/G(T) subunit beta-1
    K04537 GNB2; guanine nucleotide-binding protein G(I)/G(S)/G(T) subunit beta-2
    K07825 GNB3; guanine nucleotide-binding protein G(I)/G(S)/G(T) subunit beta-3
    K04538 GNB4; guanine nucleotide-binding protein subunit beta-4
    K04539 GNB5; guanine nucleotide-binding protein subunit beta-5
    K07972 GNB; guanine nucleotide-binding protein subunit beta, other
Gamma Subunits
  Gamma [OT]
    K07826 GNG2; guanine nucleotide-binding protein G(I)/G(S)/G(O) subunit gamma-2
    K04540 GNG3; guanine nucleotide-binding protein G(I)/G(S)/G(O) subunit gamma-3
    K04541 GNG4; guanine nucleotide-binding protein G(I)/G(S)/G(O) subunit gamma-4
    K04542 GNG5; guanine nucleotide-binding protein G(I)/G(S)/G(O) subunit gamma-5
    K04543 GNG7; guanine nucleotide-binding protein G(I)/G(S)/G(O) subunit gamma-7
    K04544 GNG8; guanine nucleotide-binding protein G(I)/G(S)/G(O) subunit gamma-8
    K04545 GNG10; guanine nucleotide-binding protein G(I)/G(S)/G(O) subunit gamma-10
    K04546 GNG11; guanine nucleotide-binding protein G(I)/G(S)/G(O) subunit gamma-11
    K04347 GNG12; guanine nucleotide-binding protein G(I)/G(S)/G(O) subunit gamma-12
    K04547 GNG13; guanine nucleotide-binding protein G(I)/G(S)/G(O) subunit gamma-13
    K04548 GNGT1; guanine nucleotide-binding protein G(T) subunit gamma-T1
    K04549 GNGT2; guanine nucleotide-binding protein G(I)/G(S)/G(O) subunit gamma-T2
    K24772 GG1_2; guanine nucleotide-binding protein subunit gamma 1/2, plant
    K24773 GG3; guanine nucleotide-binding protein subunit gamma 3, plant
    K07973 GNG; guanine nucleotide-binding protein subunit gamma, fungi

Small (monomeric) G-proteins:
Ras Family
  Ras [OT]
    K02833 HRAS; GTPase HRas
    K07827 KRAS, KRAS2; GTPase KRas
    K07828 NRAS; GTPase NRas
    K17196 ERAS; GTPase Eras
    K07829 RRAS; Ras-related protein R-Ras
    K07830 RRAS2, TC21; Ras-related protein R-Ras2
    K07831 MRAS; Ras-related protein M-Ras
  Rit
    K07832 RIT1; Ras-like without CAAX 1
    K07833 RIT2, RIN; Ras-like without CAAX 2
  Ral
    K07834 RALA; Ras-related protein Ral-A
    K07835 RALB; Ras-related protein Ral-B
  Rap [OT]
    K04353 RAP1A; Ras-related protein Rap-1A
    K07836 RAP1B; Ras-related protein Rap-1B
    K07837 RAP2A; Ras-related protein Rap-2A
    K07838 RAP2B; Ras-related protein Rap-2B
    K07839 RAP2C; Ras-related protein Rap-2C
  Di-Ras [OT]
    K07840 DIRAS1; DIRAS family, GTP-binding Ras-like 1
    K07841 DIRAS2; DIRAS family, GTP-binding Ras-like 2
    K07842 DIRAS3, NOEY2; DIRAS family, GTP-binding Ras-like 3
  RasD
    K07843 RASD1; RAS, dexamethasone-induced Ras-related protein 1
    K07844 RASD2; RASD family, member 2
  Rad/Gem/Kir [OT]
    K07845 RRAD, RAD1; Ras-related associated with diabetes
    K07846 GEM; GTP binding protein overexpressed in skeletal muscle
    K07847 REM1; Rad and Gem related GTP binding protein 1
    K07848 REM2; Rad and Gem related GTP binding protein 2
  Rheb
    K07208 RHEB; Ras homolog enriched in brain
    K07849 RHEBL1; Ras homolog enriched in brain like 1
  Nki-Ras
    K17197 NKIRAS; NF-kappa-B inhibitor-interacting Ras-like protein
  Others
    K07850 RASL10A, RRP22; Ras-like protein family member 10A
    K07851 RASL10B; Ras-like protein family member 10B
    K07852 RASL11A; Ras-like protein family member 11A
    K07853 RASL11B; Ras-like protein family member 11B
    K07854 RASL12, RIS; Ras-like protein family member 12
    K07855 RERG; Ras-related and estrogen-regulated growth inhibitor
    K17198 RERGL; Ras-related and estrogen-regulated growth inhibitor-like protein
Rho Family
  RhoA/B/C [OT]
    K04513 RHOA; Ras homolog gene family, member A
    K07856 RHOB; Ras homolog gene family, member B
    K07857 RHOC; Ras homolog gene family, member C
  Rnd [OT]
    K07531 RND1; Rho family GTPase 1
    K07858 RND2; Rho family GTPase 2
    K07859 RND3; Rho family GTPase 3
  Rac/Cdc42 [OT]
    K04392 RAC1; Ras-related C3 botulinum toxin substrate 1
    K07860 RAC2; Ras-related C3 botulinum toxin substrate 2
    K07861 RAC3; Ras-related C3 botulinum toxin substrate 3
    K07863 RHOG; Ras homolog gene family, member G
    K04393 CDC42; cell division control protein 42
    K07864 RHOJ, TCL; Ras homolog gene family, member J
    K07194 RHOQ, TC10; Ras homolog gene family, member Q
    K07873 RHOH, TTF; Ras homolog gene family, member H
    K07865 RHOU, WRCH1; Ras homolog gene family, member U
    K07866 RHOV, WRCH2; Ras homolog gene family, member V
  RhoBTB
    K07868 RHOBTB1_2; Rho-related BTB domain-containing protein 1/2
  Miro
    K07870 RHOT1, ARHT1; mitochondrial Rho GTPase 1 [EC:3.6.5.-]
    K07871 RHOT2, ARHT2; mitochondrial Rho GTPase 2 [EC:3.6.5.-]
  Others
    K07530 RHOD; Ras homolog gene family, member D
    K07872 RHOF, RIF; Ras homolog gene family, member F
    K07934 IFT27, RAYL, RABL4; intraflagellar transport protein 27
    K07975 K07975; Rho family, other
Rab Family
  Rab1/35 [OT]
    K07874 RAB1A; Ras-related protein Rab-1A
    K07875 RAB1B; Ras-related protein Rab-1B
    K07876 RAB35, RAB1C; Ras-related protein Rab-35
  Rab2/4/14 [OT]
    K07877 RAB2A; Ras-related protein Rab-2A
    K07878 RAB2B; Ras-related protein Rab-2B
    K07879 RAB4A, RAB4; Ras-related protein Rab-4A
    K07880 RAB4B; Ras-related protein Rab-4B
    K07881 RAB14; Ras-related protein Rab-14
  Rab3/27 [OT]
    K07882 RAB3A; Ras-related protein Rab-3A
    K06108 RAB3B; Ras-related protein Rab-3B
    K07883 RAB3C; Ras-related protein Rab-3C
    K07884 RAB3D; Ras-related protein Rab-3D
    K07885 RAB27A; Ras-related protein Rab-27A
    K07886 RAB27B; Ras-related protein Rab-27B
  Rab5/17/22/31 [OT]
    K07887 RAB5A; Ras-related protein Rab-5A
    K07888 RAB5B; Ras-related protein Rab-5B
    K07889 RAB5C; Ras-related protein Rab-5C
    K07909 RAB17; Ras-related protein Rab-17
    K07891 RAB22; Ras-related protein Rab-22
  Rab6
    K07893 RAB6; Ras-related protein Rab-6 [EC:3.6.5.2]
  Rab7/9 [OT]
    K07897 RAB7A, YPT7; Ras-related protein Rab-7A [EC:3.6.5.2]
    K07898 RAB7B; Ras-related protein Rab-7B
    K07899 RAB9A, RAB9; Ras-related protein Rab-9A
    K07900 RAB9B; Ras-related protein Rab-9B
  Rab8/10/13 [OT]
    K07901 RAB8A, MEL; Ras-related protein Rab-8A
    K07902 RAB8B; Ras-related protein Rab-8B
    K07903 RAB10; Ras-related protein Rab-10
    K06109 RAB13; Ras-related protein Rab-13
  Rab11/25 [OT]
    K07904 RAB11A; Ras-related protein Rab-11A
    K07905 RAB11B; Ras-related protein Rab-11B
    K07906 RAB25; Ras-related protein Rab-25
  Rab12/18
    K07907 RAB12; Ras-related protein Rab-12
    K07910 RAB18; Ras-related protein Rab-18
  Rab15
    K07908 RAB15; Ras-related protein Rab-15
  Rab19/30/43 [OT]
    K17047 RAB19; Ras-related protein Rab-19
    K07917 RAB30; Ras-related protein Rab-30
    K07930 RAB43; Ras-related protein Rab-43
  Rab20/21/24 [OT]
    K07911 RAB20; Ras-related protein Rab-20
    K07890 RAB21; Ras-related protein Rab-21
    K07912 RAB24; Ras-related protein Rab-24
  Rab23
    K06234 RAB23; Ras-related protein Rab-23
  Rab26/37
    K07913 RAB26; Ras-related protein Rab-26
    K07914 RAB37; Ras-related protein Rab-37
  Rab28
    K07915 RAB28; Ras-related protein Rab-28
  Rab29/32/38 [OT]
    K07916 RAB7L1, RAB7L; Ras-related protein Rab-7L1
    K07918 RAB32; Ras-related protein Rab-32
    K07923 RAB38; Ras-related protein Rab-38
  Rab33
    K07919 RAB33A; Ras-related protein Rab-33A
    K07920 RAB33B; Ras-related protein Rab-33B
  Rab34/36
    K07921 RAB34; Ras-related protein Rab-34
    K07922 RAB36; Ras-related protein Rab-36
  Rab39/42 [OT]
    K07924 RAB39A; Ras-related protein Rab-39A
    K07925 RAB39B; Ras-related protein Rab-39B
    K07929 RAB42; Ras-related protein Rab-42
  Rab40
    K07928 RAB40; Ras-related protein Rab-40
  Rab45
    K17199 RASEF, RAB45; Ras and EF-hand domain-containing protein
  Rab-like
    K07931 RABL2; Rab-like protein 2
  Others
    K07976 RAB; Rab family, other
Ran Family
  Ran
    K07936 RAN; GTP-binding nuclear protein Ran
Arf/Sar Family
  Arf [OT]
    K07937 ARF1_2; ADP-ribosylation factor 1/2
    K07938 ARF3; ADP-ribosylation factor 3
    K07939 ARF4; ADP-ribosylation factor 4
    K07940 ARF5; ADP-ribosylation factor 5
    K07941 ARF6; ADP-ribosylation factor 6
  Arl1/Arl5 [OT]
    K07942 ARL1; ADP-ribosylation factor-like protein 1
    K07949 ARL5A; ADP-ribosylation factor-like protein 5A
    K07950 ARL5B; ADP-ribosylation factor-like protein 5B
  Arl2/Arl3
    K07943 ARL2; ADP-ribosylation factor-like protein 2
    K07944 ARL3; ADP-ribosylation factor-like protein 3
  Arl4/Arl7
    K07945 ARL4; ADP-ribosylation factor-like protein 4
  Arl6
    K07951 ARL6, BBS3; ADP-ribosylation factor-like protein 6
  Arp
    K07952 ARFRP1; ADP-ribosylation factor related protein 1
  Sar
    K07953 SAR1; GTP-binding protein SAR1 [EC:3.6.5.-]
  Arl8
    K07955 ARL8; ADP-ribosylation factor-like protein 8
  Others
    K07957 ARL9; ADP-ribosylation factor-like protein 9
    K07958 ARL10; ADP-ribosylation factor-like protein 10
    K07959 ARL11; ADP-ribosylation factor-like protein 11
    K07960 ARL12; ADP-ribosylation factor-like protein 12
    K07961 ARL13A; ADP-ribosylation factor-like protein 13A
    K07962 ARL13B, ARL2L1; ADP-ribosylation factor-like protein 13B
    K17200 ARL14, ARF7; ADP-ribosylation factor-like protein 14
    K17201 ARL15; ADP-ribosylation factor-like protein 15
    K07963 TRIM23, ARFD1; tripartite motif-containing protein 23 [EC:2.3.2.27]
Unclassified
  K07933 RABL3; Rab-like protein 3
  K07935 IFT22, RABL5; intraflagellar transport protein 22
  K12272 SRPRB, SRP102; signal recognition particle receptor subunit beta
  K24888 GTPBP2; GTP-binding protein 2

Name of this hierarchy: GTP-Binding Proteins
KEGG BRITE hierarchy ko04031
